Cell signalling mediated by the tyrosine kinase receptors (RTKs) Her2/Neu and estrogen receptors (ERs), two key components of breast cancer development
Signal Transduction Pathways in Breast Cancer: The Important Role of PI3K/Akt/mTOR. Miguel A. Ortega, et al. J Oncol. 2020;2020:9258396. PMC7085392, F1

Overview of cell signalling mediated by the tyrosine kinase receptors (RTKs) Her2/Neu and estrogen receptors (ERs), two key components of breast cancer development. Their activation initiates the PI3K/Akt/mTOR and MAPK pathways, finally promoting cell growth, proliferation, survival, and other hallmarks of cancer. Although this is a review of PI3K/Akt/mTOR signalling, it is important to understand that the different pathways are connected by different points. In this figure, we have presented two examples: Ras, promoting PI3K activation, and how some AGC kinases (such as SGK-3) activated by mTORC2 also interact with the MAPK pathway. Additionally, GSK-3 plays an important role as well in the regulation of these pathways, represented in the figure. GSK-3 is an example of how complex those interactions are, by the inhibition and activation of different molecules implicated in PI3K and MAPK pathways.
